Organism: Mus musculus
Source: PhosphoSitePlus kinase-substrate dataset
Notation: residue and position, then seven residues on each side, with modifiable residues in lower case

Substrates (1):
- Pla2g4a (phospholipase A2, group IVA (cytosolic, calcium-dependent)): S726 RQNPsRCsVsLsNVE (in vitro)

Kinase: Mapkapk5 (MAP kinase-activated protein kinase 5)
